A KEGG ortholog group

Functional classification:
- KEGG Orthology (KO) > Brite Hierarchies > Protein families: genetic information processing > Transcription factors
- Transcription factors > Prokaryotic type > Helix-turn-helix > PadR family

Name of this ortholog: PadR family transcriptional regulator, multidrug transcriptional repressor LmrR
KEGG ortholog K26742
Symbol: lmrR

Cross-references:
- COG: COG1695

References:
- Agustiandari H et al. LmrR is a transcriptional repressor of expression of the multidrug ABC transporter LmrCD in Lactococcus lactis. J Bacteriol 190:759-63 (2008) doi:10.1128/JB.01151-07
- Madoori PK et al. Structure of the transcriptional regulator LmrR and its mechanism of multidrug recognition. EMBO J 28:156-66 (2009) doi:10.1038/emboj.2008.263
